serine/threonine-protein phosphatase PP1 catalytic subunit
KEGG ortholog K06269
Symbol: PPP1C
EC: 3.1.3.16

[Pathways]
  mRNA surveillance pathway (map03015)
  cGMP-PKG signaling pathway (map04022)
  cAMP signaling pathway (map04024)
  Meiosis - yeast (map04113)
  Oocyte meiosis (map04114)
  Integrated stress response (ISR) signaling pathway (map04156)
  Cellular senescence (map04218)
  Adrenergic signaling in cardiomyocytes (map04261)
  Vascular smooth muscle contraction (map04270)
  Hippo signaling pathway (map04390)
  Focal adhesion (map04510)
  Cadherin signaling (map04519)
  Platelet activation (map04611)
  Long-term potentiation (map04720)
  Dopaminergic synapse (map04728)
  Inflammatory mediator regulation of TRP channels (map04750)
  Regulation of actin cytoskeleton (map04810)
  Insulin signaling pathway (map04910)
  Oxytocin signaling pathway (map04921)
  Insulin resistance (map04931)
  Amphetamine addiction (map05031)
  Alcoholism (map05034)
  Herpes simplex virus 1 infection (map05168)
  Proteoglycans in cancer (map05205)
  Diabetic cardiomyopathy (map05415)

[Diseases]
  Noonan syndrome and related disorders (H00523)
  Noonan-like syndrome with loose anagen hair (H02191)

[Functional classification]
  KEGG Orthology (KO) > Brite Hierarchies > Protein families: metabolism > Protein phosphatases and associated proteins
  KEGG Orthology (KO) > Brite Hierarchies > Protein families: genetic information processing > Transcription machinery
  KEGG Orthology (KO) > Brite Hierarchies > Protein families: genetic information processing > Messenger RNA biogenesis
  KEGG Orthology (KO) > Brite Hierarchies > Protein families: genetic information processing > Spliceosome
  Enzymes > 3. Hydrolases > 3.1  Acting on ester bonds > 3.1.3  Phosphoric-monoester hydrolases > 3.1.3.16  protein-serine/threonine phosphatase
  Protein phosphatases and associated proteins > Protein serine/threonine phosphatases > Phosphoprotein phosphatases (PPPs) > Protein phosphatase-1 > Catalytic subunits
  Transcription machinery > Eukaryotic type > RNA polymerase II system > Other transcription-related factors > Transcription termination factor
  Messenger RNA biogenesis > Eukaryotic type > mRNA processing factors > 3' end processing > Cleavage and polyadenylation specificity factor (CPSF) complex
  Spliceosome > Other splicing related proteins > Spliceosome associated proteins (SAPs) > Other SAPs

[Genes in model organisms]
  Homo sapiens (human): PPP1CA, PPP1CB, PPP1CC
  Mus musculus (house mouse): Ppp1ca, Ppp1cb, Ppp1cc, Ppp1ccb
  Drosophila melanogaster (fruit fly): PpD5, PpY-55A, flw, PpN58A, Pp1-Y2, Y:<9833..>10786 Pp1-Y1, Pp1-87B, Pp1alpha-96A, PpD6, Pp1-13C
  Caenorhabditis elegans (nematode): pph-1, C06A1.3, C09H5.7, C23G10.1, C24H11.1, C24H11.2, C34D4.2, C47A4.3, F22D6.9, F23B12.1, F25B3.4, F26B1.5, gsp-1, F42G8.8, F49E11.7, F52H3.6, gsp-2, F58G1.3, R08A2.2, R08C7.8, R13A5.11, gsp-4, T16G12.7, gsp-3, Y40H4A.2, Y69E1A.4, ZC477.2, ZK354.9, ZK938.1
  Saccharomyces cerevisiae (budding yeast): PPZ2, GLC7, PPZ1, PPQ1
  Arabidopsis thaliana (thale cress): TOPP3, TOPP1, TOPP4, TOPP9, TOPP5, TOPP7, TOPP8, TOPP6, TOPP2
  Rattus norvegicus (rat): Dlg5l1, Ppp1ca, Ppp1cc, Ppp1cb
  Danio rerio (zebrafish): ppp1cb, ppp1cab, ppp1cbl, ppp1caa, ppp1cc
  Schizosaccharomyces pombe (fission yeast): sds21, dis2, pzh1
  Oryza sativa japonica (Japanese rice): 4326473, 4331166, OJ1364E02.17, 4340228, 4345748

[Cross-references]
  COG: COG0639
  GO: 0004722

[References]
  Song Q et al. Cloning and characterization of a human protein phosphatase 1-encoding cDNA. Gene 129:291-5 (1993) PMID:8392016
  Lee JH et al. Identification and characterization of a novel human PP1 phosphatase complex. J Biol Chem 285:24466-76 (2010) doi:10.1074/jbc.M110.109801
